Hexa (MGI:MGI:96073)
GO-CAM causal activity model. Organism: Mus musculus.

Annotated activities:
- Hexa has beta-N-acetylhexosaminidase activity; occurs in spleen [direct assay, mutant phenotype: PMID 10196372, PMID 8747922]
- Hexa has beta-N-acetylhexosaminidase activity; occurs in gastrocnemius muscle [mutant phenotype: PMID 10196372]
- Hexa has beta-N-acetylhexosaminidase activity; occurs in liver [direct assay, genetic interaction, mutant phenotype: PMID 10196372, PMID 8747922, PMID 8789434, PMID 8896570]
- Hexa has beta-N-acetylhexosaminidase activity; occurs in heart [mutant phenotype: PMID 10196372]
- Hexa has beta-N-acetylhexosaminidase activity; occurs in brain [direct assay, mutant phenotype: PMID 10196372, PMID 8747922, PMID 8789434]
- Hexa has beta-N-acetylhexosaminidase activity; occurs in metanephros [mutant phenotype: PMID 10196372]
- Hexa has beta-N-acetylhexosaminidase activity [direct assay: PMID 28728022]
- Hexa acts causally upstream of or within lipid storage (occurs in cerebral cortex) [mutant phenotype: PMID 10021458]
- Hexa acts causally upstream of or within lysosome organization (occurs in dorsal root ganglion; occurs in macrophage) [genetic interaction: PMID 9184660]
- Hexa acts causally upstream of or within lysosome organization (occurs in neuron; occurs in trigeminal ganglion) [genetic interaction: PMID 8896570]
- Hexa acts causally upstream of or within glycosaminoglycan metabolic process [genetic interaction: PMID 8896570]
- Hexa acts causally upstream of or within lipid storage (occurs in spinal cord marginal layer) [mutant phenotype: PMID 14972652]
- Hexa acts causally upstream of or within lysosome organization (occurs in primary motor cortex; occurs in CNS neuron (sensu Vertebrata)) [mutant phenotype: PMID 14972652]
- Hexa acts causally upstream of or within skeletal system development (results in development of rib) [genetic interaction: PMID 8896570]
- Hexa acts causally upstream of or within lysosome organization (occurs in trigeminal nerve) [genetic interaction: PMID 8896570]
- Hexa acts causally upstream of or within lysosome organization (occurs in CNS neuron (sensu Vertebrata); occurs in brainstem) [mutant phenotype: PMID 7937929]
- Hexa acts causally upstream of or within lipid storage (occurs in CNS neuron (sensu Vertebrata); occurs in primary somatosensory cortex) [mutant phenotype: PMID 14972652]
- Hexa acts causally upstream of or within lysosome organization (occurs in lateral hypothalamic area; occurs in CNS neuron (sensu Vertebrata)) [mutant phenotype: PMID 7937929]
- Hexa acts causally upstream of or within lysosome organization (occurs in macrophage; occurs in sciatic nerve) [genetic interaction: PMID 9184660]
- Hexa acts causally upstream of or within lysosome organization (occurs in spinal cord marginal layer) [mutant phenotype: PMID 14972652]
- Hexa acts causally upstream of or within skeletal system development (results in development of limb long bone) [genetic interaction: PMID 8896570]
- Hexa acts causally upstream of or within lysosome organization (occurs in liver) [mutant phenotype: PMID 8747922]
- Hexa acts causally upstream of or within myelination [genetic interaction: PMID 9184660]
- Hexa acts causally upstream of or within lysosome organization (occurs in CNS neuron (sensu Vertebrata); occurs in secondary somatosensory cortex) [mutant phenotype: PMID 14972652]
- Hexa acts causally upstream of or within lysosome organization (occurs in epididymis) [mutant phenotype: PMID 9645704]
- Hexa acts causally upstream of or within lysosome organization (occurs in amygdala; occurs in CNS neuron (sensu Vertebrata)) [mutant phenotype: PMID 7937929]
- Hexa acts causally upstream of or within lysosome organization (occurs in cortical layer V; occurs in CNS neuron (sensu Vertebrata)) [mutant phenotype: PMID 14972652]
- Hexa acts causally upstream of or within lysosome organization (occurs in skeletal system; occurs in osteocyte) [genetic interaction: PMID 9184660]
- Hexa acts causally upstream of or within lipid storage (occurs in cortical layer V; occurs in CNS neuron (sensu Vertebrata)) [mutant phenotype: PMID 14972652]
- Hexa acts causally upstream of or within lysosome organization (occurs in CNS neuron (sensu Vertebrata); occurs in hippocampus CA3) [mutant phenotype: PMID 14972652]
- Hexa acts causally upstream of or within lysosome organization (occurs in telencephalon) [genetic interaction: PMID 8896570]
- Hexa acts causally upstream of or within lipid storage (occurs in CNS neuron (sensu Vertebrata); occurs in arcuate nucleus) [mutant phenotype: PMID 14972652]
- Hexa acts causally upstream of or within lysosome organization (occurs in brain) [mutant phenotype: PMID 9103204]
- Hexa acts causally upstream of or within lysosome organization (occurs in macrophage; occurs in meninges) [genetic interaction: PMID 9184660]
- Hexa acts causally upstream of or within lysosome organization (occurs in piriform cortex; occurs in CNS neuron (sensu Vertebrata)) [mutant phenotype: PMID 7937929]
- Hexa acts causally upstream of or within adult walking behavior [mutant phenotype: PMID 14972652]
- Hexa acts causally upstream of or within lysosome organization (occurs in cerebellum granule cell layer; occurs in CNS neuron (sensu Vertebrata)) [mutant phenotype: PMID 14972652]
- Hexa acts causally upstream of or within skeletal system development (results in development of vertebra) [genetic interaction: PMID 8896570]
- Hexa acts causally upstream of or within ganglioside catabolic process (occurs in epididymis) [mutant phenotype: PMID 9645704]
- Hexa acts causally upstream of or within lysosome organization (occurs in hypothalamus; occurs in CNS neuron (sensu Vertebrata)) [mutant phenotype: PMID 14972652]
- Hexa acts causally upstream of or within lysosome organization (occurs in hippocampus CA3; occurs in CNS neuron (sensu Vertebrata)) [mutant phenotype: PMID 7937929]
- Hexa acts causally upstream of or within skeletal system development (results in development of cranium) [genetic interaction: PMID 9184660]
- Hexa acts causally upstream of or within lysosome organization (occurs in retrohippocampal cortex; occurs in CNS neuron (sensu Vertebrata)) [mutant phenotype: PMID 7937929]
- Hexa acts causally upstream of or within lysosome organization (occurs in skeletal system; occurs in macrophage) [genetic interaction: PMID 9184660]
- Hexa acts causally upstream of or within lipid storage (occurs in primary motor cortex; occurs in CNS neuron (sensu Vertebrata)) [mutant phenotype: PMID 14972652]
- Hexa acts causally upstream of or within lysosome organization (occurs in neuron; occurs in dorsal root ganglion) [genetic interaction: PMID 8896570]
- Hexa acts causally upstream of or within lipid storage (occurs in subiculum; occurs in CNS neuron (sensu Vertebrata)) [mutant phenotype: PMID 14972652]
- Hexa acts causally upstream of or within lysosome organization (occurs in brainstem) [genetic interaction: PMID 8896570]
- Hexa acts causally upstream of or within lipid storage (occurs in CNS neuron (sensu Vertebrata); occurs in hippocampus CA3) [mutant phenotype: PMID 14972652]
- Hexa acts causally upstream of or within lysosome organization (occurs in chondrocyte) [genetic interaction: PMID 8896570]
- Hexa acts causally upstream of or within lysosome organization (occurs in iris; occurs in macrophage) [genetic interaction: PMID 9184660]
- Hexa acts causally upstream of or within lysosome organization (occurs in paraventricular hypothalamic nucleus; occurs in CNS neuron (sensu Vertebrata)) [mutant phenotype: PMID 14972652]
- Hexa acts causally upstream of or within lysosome organization (occurs in choroid plexus; occurs in macrophage) [genetic interaction: PMID 9184660]
- Hexa acts causally upstream of or within lysosome organization (occurs in telencephalon septum; occurs in CNS neuron (sensu Vertebrata)) [mutant phenotype: PMID 7937929]
- Hexa acts causally upstream of or within lysosome organization (occurs in ciliary body; occurs in macrophage) [genetic interaction: PMID 9184660]
- Hexa acts causally upstream of or within lysosome organization (occurs in CNS neuron (sensu Vertebrata); occurs in supraoptic nucleus) [mutant phenotype: PMID 14972652]
- Hexa acts causally upstream of or within sexual reproduction [mutant phenotype: PMID 9645704]
- Hexa acts causally upstream of or within lysosome organization (occurs in retina ganglion cell layer; occurs in neuron) [genetic interaction: PMID 9184660]
- Hexa acts causally upstream of or within lysosome organization (occurs in renal tubule; occurs in epithelial cell) [genetic interaction: PMID 9184660]
- Hexa acts causally upstream of or within lysosome organization (occurs in CNS neuron (sensu Vertebrata); occurs in arcuate nucleus) [mutant phenotype: PMID 14972652]
- Hexa acts causally upstream of or within lysosome organization (occurs in macrophage) [genetic interaction: PMID 8896570]
- Hexa acts causally upstream of or within lysosome organization (occurs in meninges; occurs in microglial cell) [genetic interaction: PMID 9184660]
- Hexa acts causally upstream of or within lysosome organization (occurs in mammillary body; occurs in CNS neuron (sensu Vertebrata)) [mutant phenotype: PMID 7937929]
- Hexa acts causally upstream of or within lysosome organization (occurs in liver; occurs in macrophage) [genetic interaction: PMID 9184660]
- Hexa acts causally upstream of or within lysosome organization (occurs in CNS neuron (sensu Vertebrata); occurs in ventromedial hypothalamic nucleus) [mutant phenotype: PMID 14972652]
- Hexa acts causally upstream of or within skeletal system development (results in development of frontal bone) [genetic interaction: PMID 8896570]
- Hexa acts causally upstream of or within lipid storage (occurs in supraoptic nucleus; occurs in CNS neuron (sensu Vertebrata)) [mutant phenotype: PMID 14972652]
- Hexa acts causally upstream of or within lysosome organization (occurs in macrophage; occurs in sclera) [genetic interaction: PMID 9184660]
- Hexa acts causally upstream of or within lysosome organization (occurs in CNS neuron (sensu Vertebrata); occurs in amygdala) [mutant phenotype: PMID 14972652]
- Hexa acts causally upstream of or within lysosome organization (occurs in cornea; occurs in macrophage) [genetic interaction: PMID 9184660]
- Hexa acts causally upstream of or within lysosome organization (occurs in metanephros; occurs in macrophage) [genetic interaction: PMID 9184660]
- Hexa acts causally upstream of or within lysosome organization (occurs in skeletal system; occurs in chondrocyte) [genetic interaction: PMID 9184660]
- Hexa acts causally upstream of or within cell morphogenesis involved in neuron differentiation [mutant phenotype: PMID 14972652]
- Hexa acts causally upstream of or within lysosome organization (occurs in cerebral cortex; occurs in CNS neuron (sensu Vertebrata)) [mutant phenotype: PMID 7937929]
- Hexa acts causally upstream of or within lipid storage (occurs in hypothalamus; occurs in CNS neuron (sensu Vertebrata)) [mutant phenotype: PMID 14972652]
- Hexa acts causally upstream of or within lipid storage (occurs in ventromedial hypothalamic nucleus; occurs in CNS neuron (sensu Vertebrata)) [mutant phenotype: PMID 14972652]
- Hexa acts causally upstream of or within lysosome organization (occurs in spleen) [genetic interaction: PMID 8896570]
- Hexa acts causally upstream of or within lysosome organization (occurs in connective tissue; occurs in macrophage) [genetic interaction: PMID 9184660]
- Hexa acts causally upstream of or within lipid storage (occurs in CNS neuron (sensu Vertebrata); occurs in cerebellum granule cell layer) [mutant phenotype: PMID 14972652]
- Hexa acts causally upstream of or within locomotory behavior [genetic interaction: PMID 8896570]
- Hexa acts causally upstream of or within lysosome organization (occurs in CNS neuron (sensu Vertebrata); occurs in brain) [mutant phenotype: PMID 9302266]
- Hexa acts causally upstream of or within lysosome organization (occurs in sciatic nerve) [genetic interaction: PMID 8896570]
- Hexa acts causally upstream of or within lysosome organization (occurs in cerebral cortex) [mutant phenotype: PMID 8747922]
- Hexa acts causally upstream of or within lysosome organization (occurs in choroid plexus stroma; occurs in macrophage) [genetic interaction: PMID 9184660]
- Hexa acts causally upstream of or within lysosome organization (occurs in conjunctival sac; occurs in macrophage) [genetic interaction: PMID 9184660]
- Hexa acts causally upstream of or within lysosome organization (occurs in cerebellum) [genetic interaction: PMID 8896570]
- Hexa acts causally upstream of or within lipid storage (occurs in amygdala; occurs in CNS neuron (sensu Vertebrata)) [mutant phenotype: PMID 14972652]
- Hexa acts causally upstream of or within ganglioside catabolic process (occurs in brain) [mutant phenotype: PMID 8789434]
- Hexa acts causally upstream of or within lysosome organization (occurs in trigeminal nerve; occurs in macrophage) [genetic interaction: PMID 9184660]
- Hexa acts causally upstream of or within lysosome organization (occurs in CNS neuron (sensu Vertebrata); occurs in piriform cortex) [mutant phenotype: PMID 14972652]
- Hexa acts causally upstream of or within lipid storage (occurs in CNS neuron (sensu Vertebrata); occurs in secondary somatosensory cortex) [mutant phenotype: PMID 14972652]
- Hexa acts causally upstream of or within lysosome organization (occurs in spinal cord gray matter) [mutant phenotype: PMID 14972652]
- Hexa acts causally upstream of or within neuromuscular process controlling posture [mutant phenotype: PMID 14972652]
- Hexa acts causally upstream of or within neuromuscular process controlling balance [genetic interaction: PMID 8896570]
- Hexa acts causally upstream of or within lysosome organization (occurs in brain; occurs in CNS neuron (sensu Vertebrata)) [genetic interaction: PMID 9184660]
- Hexa acts causally upstream of or within lipid storage (occurs in spinal cord gray matter) [mutant phenotype: PMID 14972652]
- Hexa acts causally upstream of or within lysosome organization (occurs in subiculum; occurs in CNS neuron (sensu Vertebrata)) [mutant phenotype: PMID 14972652]
- Hexa acts causally upstream of or within skeletal system development (results in development of jaw) [genetic interaction: PMID 8896570]
- Hexa acts causally upstream of or within lysosome organization (occurs in spinal cord) [genetic interaction: PMID 8896570]
- Hexa acts causally upstream of or within lipid storage (occurs in cerebral cortex; occurs in pyramidal neuron) [mutant phenotype: PMID 9223328]
- Hexa acts causally upstream of or within lipid storage (occurs in substantia nigra; occurs in CNS neuron (sensu Vertebrata)) [mutant phenotype: PMID 14972652]
- Hexa acts causally upstream of or within lysosome organization (occurs in ciliated epithelial cell; occurs in epididymis) [mutant phenotype: PMID 10591619]
- Hexa acts causally upstream of or within lipid storage (occurs in CNS neuron (sensu Vertebrata); occurs in paraventricular hypothalamic nucleus) [mutant phenotype: PMID 14972652]
- Hexa acts causally upstream of or within lipid storage (occurs in CNS neuron (sensu Vertebrata); occurs in piriform cortex) [mutant phenotype: PMID 14972652]
- Hexa acts causally upstream of or within lysosome organization (occurs in CNS neuron (sensu Vertebrata); occurs in primary somatosensory cortex) [mutant phenotype: PMID 14972652]
- Hexa acts causally upstream of or within lysosome organization (occurs in microglial cell; occurs in choroid plexus stroma) [genetic interaction: PMID 9184660]
- Hexa acts causally upstream of or within lysosome organization (occurs in dermis; occurs in macrophage) [genetic interaction: PMID 9184660]
- Hexa acts causally upstream of or within lysosome organization (occurs in CNS neuron (sensu Vertebrata); occurs in substantia nigra) [mutant phenotype: PMID 14972652]
- Hexa acts causally upstream of or within lysosome organization (occurs in brain; occurs in neuron) [genetic interaction: PMID 8896570]
- Hexa acts causally upstream of or within sensory perception of sound [genetic interaction: PMID 8896570]
- Hexa has protein heterodimerization activity [sequence orthology: GO_REF:0000008]
Other statements:
- Hexa (located in lysosome (part of B cell)) [direct assay: PMID 11854359]
- Hexa (located in lysosome (part of epididymis)) [direct assay: PMID 9645704]
- Hexa (located in membrane (part of B cell)) [direct assay: PMID 11854359]